Kinetic measurements of one enzymatic reaction
Athelia rolfsii: glucan 1,4-alpha-glucosidase (EC 3.2.1.3). Source: Purification and properties of the raw-starch-digesting glucoamylases from Corticium rolfsii (PMID 9802217).
  - forward direction; rate law Michaelis-Menten; pH 4.5, 30 °C; Km(Maltoheptaose) 2.6e-05 M, Vmax 0.105 g/(s g
  - forward direction; rate law Michaelis-Menten; pH 4.5, 30 °C; Vmax 0.1017 g/(s g, Km(Maltoheptaose) 2.7e-05 M
  - forward direction; rate law Michaelis-Menten; pH 4.5, 30 °C; Km(Maltoheptaose) 5.9e-05 M, Vmax 0.1383 g/(s g
  - forward direction; rate law Michaelis-Menten; pH 4.5, 30 °C; Km(Maltoheptaose) 5.8e-05 M, Vmax 0.14 g/(s g
Athelia rolfsii: glucan 1,4-alpha-glucosidase (EC 3.2.1.3), Q12596. Source: Purification and properties of the raw-starch-digesting glucoamylases from Corticium rolfsii (PMID 9802217).
  - forward direction; rate law Michaelis-Menten; pH 4.5, 30 °C; Vmax 0.105 g/(s g, Km(Maltoheptaose) 2.5e-05 M
Bacteroides thetaiotaomicron: glucan 1,4-alpha-glucosidase (EC 3.2.1.3).
  - forward direction; rate law Michaelis-Menten; recombinant; pH 6.5, 37 °C; kcat/Km(Maltoheptaose) 8.33e+04 M^-1 s^-1, kcat 381 ± 13.5 s^-1, Km(Maltoheptaose) 0.00458 ± 0.00052 M, concentration(unknown compound) 2.4e-09 to 1.2e-08 M
Clostridium sp.: glucan 1,4-alpha-glucosidase (EC 3.2.1.3).
  - forward direction; recombinant; pH 4.5, 25 °C; kcat 60.52 ± 1.34 s^-1, Km(Maltoheptaose) 0.00024 ± 1e-05 M
Clostridium sp.: glucan 1,4-alpha-glucosidase (EC 3.2.1.3), cga (P29761). Source: Functional Roles of Trp337 and Glu632 in Clostridium Glucoamylase, as Determined by Chemical Modification, Mutagenesis, and the Stopped-flow Method (PMID 7906268).
  - forward direction
  values for mutant W337F, pH 4.5, 25.0 °C: Km(Maltoheptaose) 4e-05 M, kcat(Maltoheptaose) 0.044 s^-1
  values for mutant W569F, pH 4.5, 25.0 °C: Km(Maltoheptaose) 0.00029 M, kcat(Maltoheptaose) 65.38 s^-1
  values for mutant W433F, pH 4.5, 25.0 °C: Km(Maltoheptaose) 0.00032 M, kcat(Maltoheptaose) 49.22 s^-1
  values for mutant W321F, pH 4.5, 25.0 °C: Km(Maltoheptaose) 0.0002 M, kcat(Maltoheptaose) 29.44 s^-1
  values for wildtype, pH 4.5, 25.0 °C: Km(Maltoheptaose) 0.00024 M, kcat(Maltoheptaose) 60.52 s^-1
Solanum tuberosum: alpha-glucosidase (EC 3.2.1.20), mal2 (Q9LEC9). Source: Copy-DNA cloning and characterisation of a potato alpha-glucosidase: expression in Escherichia coli and effects of down-regulation in transgenic potato (PMID 11469591).
  - forward direction; tissue stolon; recombinant; pH 6.8, 30 °C; kcat 35.2 s^-1, concentration(Maltoheptaose) 0.001 to 0.1 M, concentration(unknown compound) 0.015 mg/ml, Km(Maltoheptaose) 0.0151 M

Reaction: H2O + Maltoheptaose <-> beta-D-Glucose + Maltohexaose (SABIO-RK)
MetaNetX Reaction: MNXR129540